Relations of Homo sapiens NUTM2A in Comparative Toxicogenomics Database, through Pathway Commons

NUTM2A is affected by N(alpha)-methyl-L-tryptophan [PMID 31054353]; N-Nitrosopyrrolidine [PMID 32234424]; Resveratrol [PMID 23557933]; bisphenol A [PMID 27685785]; cisplatin [PMID 27392435]; iron dichloride [PMID 35984750]; sunitinib [PMID 31533062].